# VpsR regulon

Organism: Vibrio cholerae O395
Source: CollecTF

Activated targets (1):
- VC0395_A2223: site TTTGCATTATTTAGAATA at NC_009457.1:2375085-2375102, Beta-gal reporter assay, EMSA, Motif-discovery, PMID 17501920

Regulator gene: Q9KU59
